Potential mechanisms of therapeutic synergy between epigenetic modulation and PD-1 pathway blockade
Immune Checkpoint Inhibitors: Making Immunotherapy a Reality for the Treatment of Lung Cancer. Julie R. Brahmer, et al. Cancer Immunol Res. ;1(2):85-91. PMC4856021, F2

Potential mechanisms of therapeutic synergy between epigenetic modulation and PD-1 pathway blockade. Epigenetic modulation, originally tested in lung cancer based on its capacity to induce expression of epigenetically silenced tumor suppressor genes, also has significant immunologic activity. Treatment of lung cancer cells with the DNA-demethylating agent 5-azacytidine (AZA) can induce the type I IFN pathway as well as multiple components of antigen presentation, thereby enhancing intratumoral inflammatory responses. However, PD-L1 is also induced on tumor cells, which could blunt immunity. Concomitant blockade of the PD-1 pathway would shift the balance such that the immune-enhancing effects of epigenetic modulation would dominate. DNA demethylation also induces expression of cancer–testes (C-T) antigens, which are known targets for tumor-specific T cells. Finally, epigenetic modulation can activate silenced effector cytokine genes in anergized T cells and induce PD-1 expression. Again, concomitant PD-1 pathway blockade would favor the immune-enhancing effects of epigenetic modulators on T cells. These potential mechanisms of synergy may account for recent preliminary clinical observations in 5 patients with NSCLC treated with either anti-PD-1 or anti-PD-L1 antibodies after receiving a combination of 5-azacytodine and entinostat (a class 1-specific HDACi); durable objective responses were observed in 3 patients and stable disease for more than 6months in the other two patients. This combination approach is a potential example of leveraging the immunologic effects of "nonimmunologic" therapies.
